Pathway figure: Schematic model by which RACK1 promotes the progression of OSCC
Paper: RACK1 promotes cancer progression by increasing the M2/M1 macrophage ratio via the NF‐κB pathway in oral squamous cell carcinoma. Hongxia Dan, et al. Mol Oncol. 2020 Apr;14(4):795-807. PMC7138402, Figure 5
Possible Homo sapiens genes, matched automatically to the figure's text: RACK1, CD86, CD80, CCR7, TLR2, TLR4, CD163

Caption: Schematic model by which RACK1 promotes the progression of OSCC. RACK1 inhibits the activation of NF‐κB, regulates the expression and secretion of proinflammatory factors and macrophage chemokines, inhibits the massive recruitment of macrophages and severe inflammatory reactions, induces a chronic smoldering inflammation microenvironment and promotes the development of tumors.
